Curated chemical-gene interactions, Comparative Toxicogenomics Database
Organism: Homo sapiens

The compound binds to protein:
- CNR1 (PMID 22044209)

Interactions in context:
- the compound binds to and results in increased activity of PPARA protein (PMID 17906680)

Compound: noladin ether (MeSH C424442)
